CFDP1 (Homo sapiens): relations recorded in Comparative Toxicogenomics Database
Gene-to-gene relations here were derived automatically, often by joining two papers through a shared chemical. They need not mean that one gene acts on the other.

CFDP1 has its expression controlled by NOG [PMID 27188386].
CFDP1 is affected by 5-aza-2'-deoxycytidine [PMID 23300844]; CGP 52608 [PMID 28238834]; Cuprizon [PMID 34122009]; Lactic Acid [PMID 30851411]; aflatoxin B1 [PMID 30157460]; aristolochic acid A [PMID 33212167]; atrazine [PMID 22378314]; benzo[a]pyrene [PMID 21632981, 22228805]; cisplatin [PMID 23300844]; copper(II) sulfate [PMID 19549813]; dicrotophos [PMID 28302478]; diuron [PMID 35967413]; dorsomorphin [PMID 27188386]; haloperidol [PMID 34122009]; ivermectin [PMID 32959892]; methylmercury chloride [PMID 28001369]; paracetamol [PMID 26690555]; potassium chromate [PMID 22714537]; sunitinib [PMID 31533062]; trichostatin A [PMID 24935251]; valproic acid [PMID 25979313, 26272509, 27188386].
CFDP1 is in a complex with RORA.